Pathway figure: Danger-Associated Molecular Pattern (DAMP) binds to the Pattern Recognition Receptors (PRRs) expressed on the cytosol or in innate immune cell membranes
Paper: Targeting Inflammatory-Mitochondrial Response in Major Depression: Current Evidence and Further Challenges. Ana Paula Vargas Visentin, et al. Oxid Med Cell Longev. 2020;2020:2972968. PMC7178465, F2
Candidate Homo sapiens genes, from OCR of the figure and alias matching: KMO, NLRP3, CAT
Candidate Mus musculus genes, from OCR of the figure and alias matching: Kmo, Nlrp3, Cat

Caption: Danger-Associated Molecular Pattern (DAMP) binds to the Pattern Recognition Receptors (PRRs) expressed on the cytosol or in innate immune cell membranes. The cascade triggered by these PRRs leads to NLRP3 inflammasome and caspase-1 activation, which can activate IL-1β and IL-18. Oxidized mitochondrial DNA (ox-mtDNA) and mitochondrial reactive oxygen species (ROS) also activate the inflammasome. NF-κB, through the transcriptional activation pathway, generates tumor necrosis factor alpha (TNF-α) and interleukin-6 (IL-6). Proinflammatory cytokines IL-1β and IL-18 activate the enzymes IDO and TDO of the kynurenine pathway, degrading tryptophan into kynurenine. These two cytokines further activate KMO, which is the enzyme that directs kynurenine to be degraded to 3HK and quinolinic acid, both neurotoxic agents, over the kynurenic acid, a neuroprotective agent. Kynurenic acid is an NMDA receptor agonist and increases glutamate levels and consequently intracellular calcium. Excessive amounts of ROS are produced over the kynurenine pathway.
